# SDP1 (Triacylglycerol lipase SDP1, Q9LZA6), Arabidopsis thaliana

Lipid metabolism enzyme curated in SwissLipids (SLP:000001944). Curated reactions: 3.

- 1,2,3-tri-(9Z-octadecenoyl)-glycerol + H2O => (9Z)-octadecenoate + di-(9Z)-octadecenoylglycerol + H+ [RHEA:38576]
- 1,2,3-tri-(9Z,12Z)-octadecadienoylglycerol + H2O => (9Z,12Z)-octadecadienoate + di-(9Z,12Z)-octadecadienoylglycerol + H(+) [RHEA:59021]
- H2O + trihexadecanoylglycerol => dihexadecanoylglycerol + H(+) + hexadecanoate [RHEA:59025]